Causal activity model. Organism: Homo sapiens.

1. protein-macromolecule adaptor activity, enabled by MORN3 [PMID 29681526]
   input: MDM2 [PMID 29681526]; SIRT1 [PMID 29681526]; TP53 [PMID 29681526]
   part of: negative regulation of signal transduction by p53 class mediator [PMID 29681526]
   provides input for step 3 (MDM2 ubiquitin protein ligase activity) [PMID 29681526]; step 2 (SIRT1 NAD-dependent protein lysine deacetylase activity) [PMID 29681526]

2. NAD-dependent protein lysine deacetylase activity, enabled by SIRT1 [PMID 29681526]
   input: TP53 [PMID 29681526]
   part of: negative regulation of signal transduction by p53 class mediator [PMID 29681526]
   directly negatively regulates (-) step 4 (TP53 DNA-binding transcription factor activity) [PMID 29681526]

3. ubiquitin protein ligase activity, enabled by MDM2 [GO_REF:0000033]
   input: TP53 [PMID 29681526]
   part of: negative regulation of signal transduction by p53 class mediator [PMID 29681526]
   directly negatively regulates (-) step 4 (TP53 DNA-binding transcription factor activity) [GO_REF:0000033]

4. DNA-binding transcription factor activity, enabled by TP53 [PMID 16479015]
   part of: signal transduction by p53 class mediator [PMID 29681526]

Gene products: MDM2, MORN3, SIRT1, TP53

Model: Negative regulation of signal transduction by p53 class mediator by MORN3. (Human)